A mathematical model (Neurospora crassa)

Compartments: cytosol (size 1) GO:0005829; nucleus (size 1) GO:0005634

Species
- s-Frq_1 [cytosol]: symbol E1F; initial 0.43076; UniProt P19970 frq
- l-Frq_1 [cytosol]: symbol E1Fp; initial 0.45583; UniProt P19970 frq
- WC-1_1 [cytosol]: symbol E1W; initial 5.84748; UniProt Q01371 wc-1
- s-Frq_2 [cytosol]: symbol E2F; initial 0.10647; UniProt P19970 frq
- l-Frq_2 [cytosol]: symbol E2Fp; initial 0.09872; UniProt P19970 frq
- WC-1_2 [cytosol]: symbol E2W; initial 5.70265; UniProt Q01371 wc-1
- Frq mRNA [nucleus]: symbol MF; initial 0.6935; CHEBI:33699; KEGG C00046; UniProt P19970 frq
- WC-1 mRNA [nucleus]: symbol MW; initial 1.2689; CHEBI:33699; KEGG C00046; UniProt Q01371 wc-1
- s-Frq [nucleus]: symbol PF; initial 0.06565; UniProt P19970 frq
- l-Frq [nucleus]: symbol PFp; initial 0.07719; UniProt P19970 frq
- WC-1 [nucleus]: symbol PW; initial 26.4393; UniProt Q01371 wc-1
- WC-1* [nucleus]: symbol PWL; initial 0; UniProt Q01371 wc-1
- tot s-Frq [nucleus]: symbol sFrq_tot; UniProt P19970 frq
- tot l-Frq [nucleus]: symbol lFrq_tot; UniProt P19970 frq
- tot Frq [nucleus]: symbol Frq_tot; UniProt P19970 frq
- tot WC-1 [nucleus]: symbol WC1_tot; UniProt Q01371 wc-1

Reactions
1. MFtrn (transcription): (nothing) => Frq mRNA [nucleus]
   modifiers: s-Frq [nucleus] (lowers the rate), l-Frq [nucleus] (lowers the rate), WC-1 [nucleus] (raises the rate), WC-1* [nucleus] (raises the rate)
   rate = a1 * PWL^n / ((1 + (PF + PFp) / b1) * (PWL^n + b2^n)) + a2 * PW^m / ((1 + (PF + PFp) / b3) * (PW^m + b4^m))
   GO:0006351
2. MFdeg (degradation): Frq mRNA [nucleus] => (nothing)
   rate = d1 * MF / (MF + b5)
   GO:0006402
3. E1Ftrl (translation): (nothing) => s-Frq_1 [cytosol]
   modifier: Frq mRNA [nucleus] (raises the rate)
   rate = a3 * MF
   GO:0006412
4. E1Fdeg (degradation): s-Frq_1 [cytosol] => (nothing)
   rate = gam1 * E1F
   GO:0030163
5. E2Ftrl (conformational transition): s-Frq_1 [cytosol] => s-Frq_2 [cytosol]
   rate = f1 * E1F
   GO:0016485
6. E2Fdeg (degradation): s-Frq_2 [cytosol] => (nothing)
   rate = gam1 * E2F
   GO:0030163
7. PFtrl (transport): s-Frq_2 [cytosol] => s-Frq [nucleus]
   rate = f1 * E2F
   GO:0006606
8. PFdeg (degradation): s-Frq [nucleus] => (nothing)
   rate = d2 * PF
   GO:0030163
9. MWtrn (transcription): (nothing) => WC-1 mRNA [nucleus]
   modifier: WC-1* [nucleus] (raises the rate)
   rate = a4 + a5 * PWL^k / (PWL^k + b7^k)
   GO:0006351
10. MWdeg (degradation): WC-1 mRNA [nucleus] => (nothing)
   rate = d3 * MW / (MW + b8)
   GO:0006402
11. E1Wtrl (translation): (nothing) => WC-1_1 [cytosol]
   modifiers: WC-1 mRNA [nucleus] (raises the rate), s-Frq [nucleus] (raises the rate), l-Frq [nucleus] (raises the rate)
   rate = (a6 + a7 * (PF + PFp)) * MW
   GO:0006412
12. E1Wdeg (degradation): WC-1_1 [cytosol] => (nothing)
   rate = gam2 * E1W
   GO:0030163
13. E2Wtrl (conformational transition): WC-1_1 [cytosol] => WC-1_2 [cytosol]
   rate = f2 * E1W
   GO:0016485
14. E2Wdeg (degradation): WC-1_2 [cytosol] => (nothing)
   rate = gam2 * E2W
   GO:0030163
15. PWtrl (transport): WC-1_2 [cytosol] => WC-1 [nucleus]
   rate = f2 * E2W
   GO:0006606
16. PWdeg (degradation): WC-1 [nucleus] => (nothing)
   rate = d4 * PW / (PW + b9)
   GO:0030163
17. PWtrs (conformational transition): WC-1 [nucleus] <=> WC-1* [nucleus]
   rate = r1 * amp * PW * (1 + tanh(24 * (time - 24 * floor(time / 24) - dawn))) * (1 - tanh(24 * (time - 24 * floor(time / 24) - dusk))) / 4 - r2 * PWL
   GO:0051091, GO:0016037
18. PWLdeg (degradation): WC-1* [nucleus] => (nothing)
   rate = d5 * PWL / (PWL + b10)
   GO:0030163
19. E1Fptrl (translation): (nothing) => l-Frq_1 [cytosol]
   modifier: Frq mRNA [nucleus] (raises the rate)
   rate = a3p * MF
   GO:0006412
20. E1Fpdeg (degradation): l-Frq_1 [cytosol] => (nothing)
   rate = gam1p * E1Fp
   GO:0030163
21. E2Fptrl (conformational transition): l-Frq_1 [cytosol] => l-Frq_2 [cytosol]
   rate = f1p * E1Fp
   GO:0016485
22. E2Fpdeg (degradation): l-Frq_2 [cytosol] => (nothing)
   rate = gam1p * E2Fp
   GO:0030163
23. PFptrl (transport): l-Frq_2 [cytosol] => l-Frq [nucleus]
   rate = f1p * E2Fp
   GO:0006606
24. PFpdeg (degradation): l-Frq [nucleus] => (nothing)
   rate = d2p * PFp
   GO:0030163

Rules and equations
- sFrq_tot = PF + E2F + E1F
- lFrq_tot = PFp + E2Fp + E1Fp
- Frq_tot = sFrq_tot + lFrq_tot
- WC1_tot = PW + PWL + E1W + E2W

Parameters
a1 = 24.9736; a2 = 3.59797; a3 = 0.2834; a4 = 0.46227; a5 = 0.02917; a6 = 0.20695; a7 = 3.02856; b1 = 0.00209; b2 = 2.13476; b3 = 0.08039; b4 = 0.45859; b5 = 0.13056
b7 = 2.96739; b8 = 0.11167; b9 = 81.1038; b10 = 93.0366; b6 = 0; d1 = 1.43549; d2 = 0.21251; d3 = 0.50309; d4 = 3.36641; d5 = 0.41085; f1 = 0.09292; f2 = 0.14979
gam1 = 0.34603; gam2 = 0.00028; r1 = 2.71574; r2 = 35.4001; n = 1.02419; m = 1.34979; k = 2.18234; a3p = 0.34578; d2p = 0.18191; f1p = 0.09588; gam1p = 0.40119; amp = 0
dawn = 12; dusk = 24

This is Akman2008_Circadian_Clock_Model2 (BioModels BIOMD0000000214).

Organism: Neurospora crassa
Publication: PMID 18277380
Annotated as: GO:0042752

This model 2 described in the supplement of the article below. It is parameterized for the WT at 24°C. To reproduce figure 6 the results have to be rescaled to circadian time by multiplying time by 24/tau, with tau being the period of the free-running oscillator. For the wild-type parameter set tau is equal to 22.7149.
Article:
Isoform switching facilitates period control in the Neurospora crassa circadian clock.
Akman OE, Locke JC, Tang S, Carré I, Millar AJ, Rand DA. Mol Syst Biol. 2008;4:164. Epub 2008 Feb 12. PMID: 18277380, doi:10.1038/msb.2008.5
Abstract:
A striking and defining feature of circadian clocks is the small variation in period over a physiological range of temperatures. This is referred to as temperature compensation, although recent work has suggested that the variation observed is a specific, adaptive control of period. Moreover, given that many biological rate constants have a Q(10) of around 2, it is remarkable that such clocks remain rhythmic under significant temperature changes. We introduce a new mathematical model for the Neurospora crassa circadian network incorporating experimental work showing that temperature alters the balance of translation between a short and long form of the FREQUENCY (FRQ) protein. This is used to discuss period control and functionality for the Neurospora system. The model reproduces a broad range of key experimental data on temperature dependence and rhythmicity, both in wild-type and mutant strains. We present a simple mechanism utilising the presence of the FRQ isoforms (isoform switching) by which period control could have evolved, and argue that this regulatory structure may also increase the temperature range where the clock is robustly rhythmic.